Angiogenic–osteogenic coupling mediated by bidirectional cross talk between chondro-/osteoblast lineage cells and skeletal endothelial cells
Angiogenic–osteogenic coupling: the endothelial perspective. Christa Maes, et al. Bonekey Rep. 2014;3:578. PMC4197481, F1

Angiogenic–osteogenic coupling mediated by bidirectional cross talk between chondro-/osteoblast lineage cells and skeletal endothelial cells. Schematic view of the dynamic and reciprocal interplay between the different cell types in the bone environment that couples angiogenesis and osteogenesis. (Right and upper part) Previous work implicated the VHL–HIF–VEGF signaling pathway in the osteogenic compartment of the long bones as a key driver of angiogenic–osteogenic coupling by effecting both (i) cell autonomous roles in chondrocytes, osteoprogenitors and osteoblasts and (ii) VEGF-mediated paracrine effects on the blood vessels in the bone environment, stimulating angiogenesis (brown arrows and notifications). (Left and lower part) New work from the group of Ralf Adams (red in the scheme) identifies a specialized subtype of endothelial cells (ECs), constituting type H vessels in the metaphysis and endosteum. These ECs mediate the growth of the blood vessels in bone, through a tissue-selective mechanism of angiogenesis involving positive regulation by the VHL/HIF and Notch/Dll4 signaling pathways. Coupling of angiogenesis back to osteogenesis is mediated by osteo-regulatory signals produced by ECs (angiocrine, osteogenic signaling). Among the angiocrine signals released from H-type vessels, Noggin stood out as the candidate most influential in mediating the osteogenic effects; addition of recombinant Noggin rescued the abundance of perivascular osteoprogenitors, the growth plate abnormalities and the ossification defect in mice carrying EC-specific loss-of-function mutations in the Notch pathway.

Text mining of the figure suggests these Homo sapiens genes: VEGFB, NOTCH2, SP7, ARNT2, NOTCH1, HIF3A, NOTCH4, VEGFA, NOTCH3, VEGFC, VHL, HIF1A, PGF, ARNT, VEGFD, EPAS1
